Pathway figure: Rho-Kinase as a Target for Cancer Therapy and Its Immunotherapeutic Potential
Paper: Rho-Kinase as a Target for Cancer Therapy and Its Immunotherapeutic Potential. Seohyun Kim, et al. Int J Mol Sci. 2021 Dec;22(23):12916. PMC8657458, F1
Candidate Homo sapiens genes, from OCR of the figure and alias matching: LIMK1

Caption: The Rho/ROCK signaling pathway in cell biology. The Rho/ROCK signaling regulates fundamental cellular activities including actin reorganization, focal adhesion, and stress fiber formation, altering various cellular states.
